Pathway: peptidoglycan biosynthesis
Organism: Desulfotalea psychrophila (strain LSv54 / DSM 12343)

Class: Cell wall biogenesis

Member: D-alanine--D-alanine ligase, gene ddl (DP0058), UniProt Q6ASD8, EC 6.3.2.4
  2 D-alanine + ATP = D-alanyl-D-alanine + ADP + phosphate + H(+) [RHEA:11224]
  Cofactors: Mg(2+), Mn(2+)
  Location: Cytoplasm
  Function: Cell wall formation.
  Evidence for the pathway: by sequence model
Member: Phospho-N-acetylmuramoyl-pentapeptide-transferase, gene mraY (DP2900), UniProt Q6AJ51, EC 2.7.8.13
  UDP-N-acetyl-alpha-D-muramoyl-L-alanyl-gamma-D-glutamyl-meso-2,6-diaminopimeloyl-D-alanyl-D-alanine + di-trans,octa-cis-undecaprenyl phosphate = di-trans,octa-cis-undecaprenyl diphospho-N-acetyl-alpha-D-muramoyl-L-alanyl-D-glutamyl-meso-2,6-diaminopimeloyl-D-alanyl-D-alanine + UMP [RHEA:28386]
  Cofactors: Mg(2+)
  Location: Cell inner membrane; Multi-pass membrane protein
  Function: Catalyzes the initial step of the lipid cycle reactions in the biosynthesis of the cell wall peptidoglycan: transfers peptidoglycan precursor phospho-MurNAc-pentapeptide from UDP-MurNAc-pentapeptide onto the lipid carrier undecaprenyl phosphate, yielding undecaprenyl-pyrophosphoryl-MurNAc-pentapeptide, known as lipid I.
  Evidence for the pathway: by sequence model
Member: UDP-N-acetylglucosamine 1-carboxyvinyltransferase, gene murA (DP2724), UniProt Q6AJM7, EC 2.5.1.7
  phosphoenolpyruvate + UDP-N-acetyl-alpha-D-glucosamine = UDP-N-acetyl-3-O-(1-carboxyvinyl)-alpha-D-glucosamine + phosphate [RHEA:18681]
  Location: Cytoplasm
  Function: Cell wall formation. Adds enolpyruvyl to UDP-N-acetylglucosamine.
  Evidence for the pathway: by sequence model
Member: UDP-N-acetylenolpyruvoylglucosamine reductase, gene murB (DP2896), UniProt Q6AJ55, EC 1.3.1.98
  UDP-N-acetyl-alpha-D-muramate + NADP(+) = UDP-N-acetyl-3-O-(1-carboxyvinyl)-alpha-D-glucosamine + NADPH + H(+) [RHEA:12248]
  Cofactors: FAD
  Location: Cytoplasm
  Function: Cell wall formation.
  Evidence for the pathway: by sequence model
Member: UDP-N-acetylmuramate--L-alanine ligase, gene murC (DP2897), UniProt Q6AJ54, EC 6.3.2.8
  UDP-N-acetyl-alpha-D-muramate + L-alanine + ATP = UDP-N-acetyl-alpha-D-muramoyl-L-alanine + ADP + phosphate + H(+) [RHEA:23372]
  Location: Cytoplasm
  Evidence for the pathway: by sequence model
Member: UDP-N-acetylmuramoylalanine--D-glutamate ligase, gene murD (DP2899), UniProt Q6AJ52, EC 6.3.2.9
  UDP-N-acetyl-alpha-D-muramoyl-L-alanine + D-glutamate + ATP = UDP-N-acetyl-alpha-D-muramoyl-L-alanyl-D-glutamate + ADP + phosphate + H(+) [RHEA:16429]
  Location: Cytoplasm
  Function: Cell wall formation. Catalyzes the addition of glutamate to the nucleotide precursor UDP-N-acetylmuramoyl-L-alanine (UMA).
  Evidence for the pathway: by sequence model
Member: UDP-N-acetylglucosamine--N-acetylmuramyl-(pentapeptide) pyrophosphoryl-undecaprenol N-acetylglucosamine transferase, gene murG (DP2898), UniProt Q6AJ53, EC 2.4.1.227
  di-trans,octa-cis-undecaprenyl diphospho-N-acetyl-alpha-D-muramoyl-L-alanyl-D-glutamyl-meso-2,6-diaminopimeloyl-D-alanyl-D-alanine + UDP-N-acetyl-alpha-D-glucosamine = di-trans,octa-cis-undecaprenyl diphospho-[N-acetyl-alpha-D-glucosaminyl-(1->4)]-N-acetyl-alpha-D-muramoyl-L-alanyl-D-glutamyl-meso-2,6-diaminopimeloyl-D-alanyl-D-alanine + UDP + H(+) [RHEA:31227]
  Location: Cell inner membrane; Peripheral membrane protein; Cytoplasmic side
  Evidence for the pathway: by sequence model
